EC 3.4.17.1: carboxypeptidase A (BRENDA) (part 1 of 5)
Reaction: release of a C-terminal amino acid, but little or no action with -Asp, -Glu, -Arg, -Lys or -Pro
Class: Hydrolases > Acting on peptide bonds (peptidases) > Metallocarboxypeptidases
Synonyms: More, CPD, EC 3.4.2.1, EC 3.4.12.2, carboxypolypeptidase, carboxypeptidase a, Carboxypeptidase A3, MC-CPA, RMC-CP, CPA, carboxypeptidase A-like activity, carboxypeptidase A-6, CPA6, carboxypeptidase A4, CPA4, CPAI, CPA1, molting fluid carboxypeptidase A, MF-CPA, mast-cell CPA, MCCPA, mast cell carboxypeptidase A, CPA3, mast cell-CPA, MC-CP, colon mast cell carboxypeptidase, mast cell CPA, mast-cell carboxypeptidase A, ASPA, A-type metallocarboxypeptidase, MCP-2, carboxypeptidase, hCPA4, carboxypeptidase A1, MDCP-A1, hCPA, carboxypeptidase A2, MDCP-A2, ochratoxin A hydrolytic enzyme, aspartoacyclase, Nna1/CCP1, CPVL, carboxypeptidase vitellogenic-like, vitellogenic-like carboxypeptidase, PTD012, molting carboxypeptidase A, mCPA, carboxypeptidase-A, Anson's enzyme, AcCP, MeCPA
KEGG pathways: Alanine, aspartate and glutamate metabolism

Ludwig, M. Carboxypeptidase A and other peptidases (1973), Inorg. Biochem., 1, 438-487.
Organisms: Bos taurus, Squalus acanthias
Protein: also two allotypic forms known; overview, forms alpha, beta, gamma, and delta may result from slightly different activation conditions [Bos taurus]
Reaction and mechanism: release of a C-terminal amino acid, but little or no action with -Asp, -Glu, -Arg, -Lys or -Pro (mechanism) [Bos taurus]; release of a C-terminal amino acid, but little or no action with -Asp, -Glu, -Arg, -Lys or -Pro (correlations between mechanism, kinetics, and structure, intermediates and rate-determining steps) [Bos taurus]
Substrates and products: (Ala)4 + H2O => (Ala)3 + L-Ala [Bos taurus]; benzoyl-Gly-Gly-L-Phe + H2O => benzoyl-Gly-Gly + L-Phe [Bos taurus]; benzoyl-Gly-L-Phe + H2O => benzoyl-Gly + L-Phe [Bos taurus]; benzoyl-Gly-phenyllactate + H2O => benzoyl-Gly-phenyllactate + ? [Bos taurus]; carbobenzoxy-Gly-L-Phe + H2O => carbobenzoxy-Gly + L-Phe [Bos taurus, Squalus acanthias]; cinnamoyl-L-phenyllactate + H2O => cinnamic acid + L-phenyllactate [Bos taurus]; Gly-L-Tyr + H2O => Gly + L-Tyr [Bos taurus]
Metals and ions: Cd2+ (substitution for native Zn, activates apoenzyme) [Bos taurus]; Co2+ (substitution for native Zn) [Bos taurus]; Co2+ (association constant) [Bos taurus]; Cu2+ [Bos taurus]; Mn2+ (substitution for native Zn) [Bos taurus]; Ni2+ (substitution for native Zn) [Bos taurus]; Zn2+ (required) [Bos taurus, Squalus acanthias]; Zn2+ (metalloenzyme) [Bos taurus]; Zn2+ (1 mol Zn per mol of enzyme) [Bos taurus]; Zn2+ (His-69, Glu-72 and His-196 bind Zn to carboxypeptidase) [Bos taurus]; Zn2+ (Zn ligand is His, Zn involved in both binding and catalysis) [Bos taurus]
Activators (+): substrate activation by some substrates [Bos taurus]
Inhibitors (-): 1,10-phenanthroline [Bos taurus, Squalus acanthias]; 3-Phenylpropionic acid (Ki: 0.062-0.19 mM) [Bos taurus]; 3-Phenylpropionic acid [Squalus acanthias]; Chelating agents [Bos taurus]; cinnamate (Ki: 5 mM) [Bos taurus]; D-Phe (Ki: 2 mM) [Bos taurus]; Hydroxyquinoline sulfonate [Bos taurus]; L-Lys-L-tyrosineamide [Bos taurus]; L-Phe [Bos taurus]; L-Phenyllactate (Ki: 0.058 mM) [Bos taurus]; substrate inhibition by: carbobenzoxy-Glyl-L-Phe, benzoyl-Gly-Phe [Bos taurus]; p-iodo-beta-phenylpropionate [Bos taurus]
Ki: 0.058 mM for L-Phenyllactate [Bos taurus]; 2 mM for D-Phe [Bos taurus]; 5 mM for cinnamate [Bos taurus]
KM: dissociation constant of enzyme GlyTyr complex: 0.001, no Michaelis-Menten kinetics with some substrates, larger substrates tend to have smaller Km-values than smaller substrates [Bos taurus]; 0.051-0.088 mM for benzoyl-Gly-phenyllactate [Bos taurus]; 0.15-0.19 mM for cinnamoyl-L-phenyllactate [Bos taurus]; 0.7 mM for Gly-L-Tyr [Bos taurus]; 0.8-11 mM for benzoyl-Gly-L-Phe [Bos taurus]; 1 mM for benzoyl-Gly-Gly-L-Phe [Bos taurus]; 2-37 mM for carbobenzoxy-Gly-L-Phe [Bos taurus]
kcat: 0.015 s-1 for Gly-L-Tyr [Bos taurus]; 20 s-1 for benzoyl-Gly-Gly-L-Phe [Bos taurus]; 76.7 s-1 for cinnamoyl-L-phenyllactate [Bos taurus]; 91.7-200 s-1 for carbobenzoxy-Gly-L-Phe [Bos taurus]; 93.3-183 s-1 for benzoyl-Gly-L-Phe [Bos taurus]; 100 s-1 for (Ala)4 [Bos taurus]; 467-583 s-1 for benzoyl-Gly-phenyllactate [Bos taurus]
Source tissue: pancreas [Squalus acanthias]; pancreas (elaborated as inactive proenzyme by acinar cells) [Bos taurus]
Subunits: monomer [Squalus acanthias]; monomer (1 * 40000, SDS-PAGE) [Bos taurus]; structure of enzyme and its complex with substrate, overall conformation of the protein, analysis of secondary structures, structure of active center and zinc ligand complex [Bos taurus]
Molecular weight: molecular weight of trimeric procarboxypeptidase 87000, molecular weight of carboxypeptidase precursor subunit 40000-42000, slight differences in molecular weight may be caused by different activation conditions [Bos taurus]; 35470 Da (alpha form, amino acid analysis) [Bos taurus]; 40000 Da (1 * 40000, SDS-PAGE) [Bos taurus]
pH optimum: 7.5-8 [Bos taurus]
Crystal structure: analysis of enzyme-substrate complex by difference Fourier techniques, analysis of enzyme-inhibitor complexes, mechanistic model based on crystal structure [Bos taurus]

Ambler, R.P. Carboxypeptidases A and B (1972), Methods Enzymol., 25B, 262-272.
Organisms: Bos taurus
Protein: overview
Reaction and mechanism: release of a C-terminal amino acid, but little or no action with -Asp, -Glu, -Arg, -Lys or -Pro (rapid release: Tyr, Phe, Trp, Leu, Ile, Thr, Gln, His, Ala, Val, homoserine, slow release: Asn, Ser, Lys, MetSO2, very slow release: Gly, Asp, Glu, CySO3H, S-carboxymethylcysteine, not released: Pro, Hyp, Arg)
Natural substrates and products: peptidyl-L-amino acid + H2O -> ? (rapid release: Tyr, Phe, Trp, Leu, Ile, Thr, Gln, His, Ala, Val, homoserine, slow release: Asn, Ser, Lys, MetSO2, very slow release: Gly, Asp, Glu, CysSO3, S-carboxymethylcysteine, not released: Pro, hydroxyproline, Arg, enzyme generally releases C-terminal amino acids, with the exception of C-terminal arginine, lysine and proline)
pH optimum: 8.5 (assay at)
Temperature optimum: 37 °C (assay at)

Christianson, D.W.; Lipscomb, D.W. Carboxypeptidase A (1989), Acc. Chem. Res., 22, 62-69.
Organisms: Bos taurus
Reaction and mechanism: release of a C-terminal amino acid, but little or no action with -Asp, -Glu, -Arg, -Lys or -Pro mechanism; release of a C-terminal amino acid, but little or no action with -Asp, -Glu, -Arg, -Lys or -Pro promoted water pathway, mechanistic model
Metals and ions: Zn2+ metalloenzyme; Zn2+ 1 mol Zn bound to a single polypeptide, acts as electrophilic catalyst
Molecular weight: 34370 amino acid analysis
Crystal structure: high-resolution crystallographic studies of enzyme-substrate and enzyme-inhibitor complexes

Riordan, J.F.; Holmquist, B. Carboxypeptidase A (1984), Methods Enzym. Anal. , 3rd Ed. (Bergmeyer, H. U. , ed. ), 5, 44-55.
Organisms: Bos taurus, Homo sapiens
Substrates and products: N-(2-furanacryloyl)-Phe-Phe + H2O => N-(2-furanacryloyl)-Phe + Phe [Bos taurus]
Inhibitors (-): 2-benzyl-3-mecaptopropionate (Ki: 11 nM) [Bos taurus]; Benzylsuccinic acid (Ki: 450 nM) [Bos taurus]; Benzylsuccinic acid [Homo sapiens]; mercaptoacetyl-D-Phe (Ki: 220 nM) [Bos taurus]; N-phenylphosphoryl-L-phenylalanine (Ki: 0.0021 mM) [Bos taurus]; Phe phosphonate (Ki: 0.001 mM) [Bos taurus]; polypeptide inhibitor (molecular weight 10000, Ki: 1 nM) [Bos taurus]
Ki: 0.000001 mM for polypeptide inhibitor (molecular weight 10000) [Bos taurus]; 0.000011 mM for 2-benzyl-3-mecaptopropionate [Bos taurus]; 0.00022 mM for mercaptoacetyl-D-Phe [Bos taurus]; 0.001 mM for Phe phosphonate [Bos taurus]; 0.0021 mM for N-phenylphosphoryl-L-phenylalanine [Bos taurus]
KM: 0.1 mM for N-(2-furanacryloyl)-Phe-Phe [Bos taurus]
kcat: 667 s-1 for N-(2-furanacryloyl)-Phe-Phe [Bos taurus]
pH optimum: 7.5 (assay at) [Homo sapiens, Bos taurus]
Temperature optimum: 25 °C (assay at) [Bos taurus]
Renaturation: reversible denaturation: up to at least 7 M urea, irreversible: 33% ethanol-water mixture [Bos taurus]

Appel, W. Carboxypeptidasen (1974), Methods Enzym. Anal. , 3rd Ed. (Bergmeyer, H. U. , ed. ), 1, 1023-1037.
Organisms: Bos taurus, Homo sapiens, Rattus norvegicus
Protein: overview, forms alpha, beta, gamma, and delta may result from slightly different activation conditions [Bos taurus]
Metals and ions: Cd2+ [Homo sapiens]; Cd2+ (activates apoenzyme) [Bos taurus]; Co2+ [Homo sapiens]; Co2+ (activates apoenzyme) [Bos taurus]; Mn2+ [Homo sapiens]; Mn2+ (activates apoenzyme) [Bos taurus]; Ni2+ [Homo sapiens]; Ni2+ (activates apoenzyme) [Bos taurus]; Zn2+ [Homo sapiens, Rattus norvegicus]; Zn2+ (activates apoenzyme) [Bos taurus]
Inhibitors (-): 1,10-phenanthroline [Bos taurus, Homo sapiens, Rattus norvegicus]; citrate [Bos taurus]; CN- [Bos taurus]; Cu2+ [Bos taurus]; Cys [Bos taurus]; EDTA [Bos taurus]; Fe3+ [Bos taurus]; L-Phe [Bos taurus]; P2O74- [Bos taurus]; Pb2+ [Bos taurus]; PO43- [Bos taurus]; SH- [Bos taurus]
Specific activity: activity in fresh serum, liver, heart tissues [Homo sapiens, Rattus norvegicus]
Source tissue: heart [Rattus norvegicus]; liver [Rattus norvegicus]; pancreas [Homo sapiens, Rattus norvegicus, Bos taurus]; serum [Homo sapiens]
pH optimum: 7.4-7.8 (buffer-dependent, Tris better than phosphate buffer) [Bos taurus]
Temperature optimum: 20 °C [Homo sapiens]; 20 °C (no measurements below) [Bos taurus]

Petra, P.H. Bovine procarboxypeptidase and carboxypeptidase A (1970), Methods Enzymol., 19, 460-503.
Organisms: Bos taurus
Reaction and mechanism: release of a C-terminal amino acid, but little or no action with -Asp, -Glu, -Arg, -Lys or -Pro (mechanism)
Substrates and products: carbobenzoxy-Gly-Gly-L-Tyr + H2O => carbobenzoxy-Gly-Gly + L-Tyr; carbobenzoxy-Gly-L-Phe + H2O => carbobenzoxy-Gly + L-Phe; carbobenzoxy-Gly-L-Trp + H2O => carbobenzoxy-Gly + L-Trp; carbobenzyloxy-Gly-hippuryl-L-Phe + H2O => carbobenzyloxy-Gly-hippuric acid + L-Phe; hippuryl-L-Phe + H2O => hippuric acid + L-Phe; N-(trans-3-indoleacryloyl)-L-Phe + H2O => trans-3-indoleacrylate + L-Phe
Metals and ions: Zn2+ (metalloenzyme); Zn2+ (0.98-1.03 mol Zn per mol enzyme)
Activators (+): carbobenzoxy-Gly-L-Phe (substrate inhibition); substrate activation by some substrates
Inhibitors (-): 3-Phenylpropionic acid (Ki: 0.062 mM); 4-phenylbutyric acid (Ki: 0.118 mM); D-His (Ki: 20 mM); D-Phe; Gly-L-Tyr; indole acetic acid (Ki: 0.078 mM); p-nitrophenylacetic acid (Ki: 2.5 mM); phenylacetic acid (Ki: 0.39 mM)
Ki: 0.062 mM for 3-Phenylpropionic acid; 0.078 mM for indole acetic acid; 0.118 mM for 4-phenylbutyric acid; 0.39 mM for phenylacetic acid; 2.5 mM for p-nitrophenylacetic acid; 20 mM for D-His
KM: derivation from classical Michalis-Menten kinetics with some substrates; 0.05 mM for N-trans-3-(-3-indoleacryloyl)-L-Phe; 0.81-11 mM for hippuryl-L-Phe; 1.95-37 mM for carbobenzoxy-Gly-L-Phe; 6.1-7.2 mM for carbobenzoxy-Gly-L-Trp
kcat: 73.4-90.5 s-1 for carbobenzoxy-Gly-L-Trp; 85 s-1 for carbobenzoxy-Gly-Gly-L-Tyr; 90-198 s-1 for carbobenzoxy-Gly-L-Phe
Localisation: secretory granule (exocytosed from)
Source tissue: pancreas
Subunits: model of three-dimensional structure; proenzyme exists as aggregates of 2-3 subunits
Molecular weight: molecular weight of dimeric procarboxypeptidase 72500; molecular weight of trimeric procarboxypeptidase 87000, molecular weight of carboxypeptidase precursor subunit 40000-42000, slight differences in molecular weight may be caused by different activation conditions; 34490 Da (amino acid sequence)
pH optimum: 7.5
Temperature optimum: 25 °C (assay at); 37 °C (assay at)
pH stability: 7-10 (at 0°C)
Stability: urea influences general stability, 4 M, 0°C, pH 7.5, 24 h, stable, 7 M, 0°C, pH 7.5, 24 h, unstable
Storage: -20°C, lyophilized powder, indefinite, proenzyme; 0°C, Tris-HCl, pH 7.5, crystals under toluene atmosphere, indefinite
Purification: also procarboxypeptidase

Serafin, W.E.; Dayton, E.T.; Gravallese, P.M.; Austen, K.F.; Stevens, R.L. Carboxypeptidase A in mouse mast cells. Identification, characterization, and use as a differentiation marker (1987), J. Immunol., 139, 3771-3776.
Organisms: Mus musculus
Substrates and products: angiotensin I + H2O => Asp-Arg-Val-Tyr-Ile-His-Pro-Phe-His + Leu
Metals and ions: Zn2+
Inhibitors (-): 1,10-phenanthroline; Chelating agents
KM: 0.78 mM for angiotensin I
Localisation: secretory granule
Source tissue: mast cell
pH optimum: 7-8.5
Temperature optimum: 37 °C (assay at)

Bodwell, J.E.; Meyer, W.L. Purification and characterization of carboxypeptidase A from rat skeletal muscle (1981), Biochemistry, 20, 2767-2777.
Organisms: Rattus norvegicus
Protein: 2 components: I, II
Substrates and products: hippuryl-DL-phenyllactate + H2O => hippuric acid + DL-phenyllactate; hippuryl-L-Phe + H2O => hippuric acid + L-Phe; hippuryl-L-phenyllactate + H2O -> hippuric acid + L-phenyllactate
Metals and ions: Zn2+ (metalloenzyme); Zn2+ (1 mol Zn per mol of enzyme)
Inhibitors (-): 1,10-phenanthroline; 3-Phenylpropionic acid (Ki: 0.81 mM, noncompetitive); Chelating agents; Hydroxyquinoline sulfonate
KM: 0.11 mM for hippuryl-L-phenyllactate; 2.7 mM for hippuryl-L-Phe
kcat: 40 s-1 for hippuryl-L-Phe; 933 s-1 for hippuryl-L-phenyllactate
Source tissue: skeletal muscle (mast cell)
Molecular weight: 37800 Da (SDS-PAGE, component II); 39300 Da (SDS-PAGE, component I)
pH optimum: 7-9; 7.5 (assay at)
pH range: 5-10 (pH 5: about 20% of maximum activity, pH 10: about 50% of maximum activity)
Temperature optimum: 21 °C (assay at); 30 °C (assay at)
pH stability: 6-9
Thermal stability: 30 °C (10 min, 50% loss of activity); 50 °C (10 min, 50% loss of activity)
Stability: generally unstable at all stages of purification
Storage: -20°C, NaCl-HEPES, pH 7.5, purified enzyme, 1 month, 10% loss of activity

Everitt, M.T.; Neurath, H. Rat peritoneal mast cell carboxypeptidase: localization, purification, and enzymatic properties (1980), FEBS Lett., 110, 292-296.
Organisms: Rattus norvegicus
Substrates and products: benzoyl-Gly-L-Phe + H2O => benzoyl-Gly + L-Phe; Benzyloxycarbonyl-Ala-Phe + H2O => Benzyloxycarbonyl-Ala + Phe; Benzyloxycarbonyl-Gly-Phe + H2O => Benzyloxycarbonyl-Gly + Phe; benzyloxycarbonyl-Phe-Leu + H2O => benzyloxycarbonyl-Phe + Leu; hippuryl-DL-phenyllactate + H2O => hippuric acid + DL-phenyllactate; hippuryl-L-phenyllactate + H2O -> hippuric acid + L-phenyllactate
Inhibitors (-): 1,10-phenanthroline; potato carboxypeptidase inhibitor
KM: 0.062 mM for hippuryl-L-phenyllactate; 0.14 mM for Benzyloxycarbonyl-Ala-Phe; 0.23 mM for Benzyloxycarbonyl-Phe-Leu; 0.31 mM for Benzyloxycarbonyl-Gly-Phe; 0.45 mM for benzoyl-Gly-L-Phe
kcat: 4.2 s-1 for Benzyloxycarbonyl-Gly-Phe; 16 s-1 for benzoyl-Gly-L-Phe; 66 s-1 for Benzyloxycarbonyl-Phe-Leu; 89 s-1 for Benzyloxycarbonyl-Ala-Phe; 454 s-1 for hippuryl-L-phenyllactate
Specific activity: 7.54 µmol/min/mg
Localisation: secretory granule
Source tissue: mast cell
Subunits: amino acid composition described
Molecular weight: 35000 Da (in presence of urea and 2-mercaptoethanol, SDS-PAGE)
pH optimum: 7-8.5 (esterase activity, broad optimum); 8 (peptidase activity, sharp optimum)
pH range: 5.5-10 (pH 5.5: about 35% of maximum activity, pH 10: about 40% of maximum activity); 6-9.5 (pH 6.0, pH 9.5: about 25% of maximum peptidase activity)
Temperature optimum: 25 °C (assay at)

Hass, G.M. Purification and partial characterization of a carboxypeptidase from the limpet (Patella vulgata) (1979), Arch. Biochem. Biophys., 198, 247-254.
Organisms: Patella vulgata
Metals and ions: Zn2+
Inhibitors (-): 1,10-phenanthroline (complete inhibition at 10 mM); Chelating agents; EDTA (complete inhibition at 10 mM); HgCl2 (80% inhibition at 10 mM); dramatic excess substrate inhibition; N-Bromoacetyl-N-methyl-L-phenylalanine (rapid inactivation); potato carboxypeptidase inhibitor (Ki: 2 nM)
Ki: 0.000002 mM for potato carboxypeptidase inhibitor
KM: approximations for several substrates: 0.01 mM
Specific activity: 42.5 µmol/min/mg
Source tissue: visceral hump
Subunits: monomer (SDS-PAGE)
Molecular weight: 40000 Da (gel filtration)

Oshima, G.; Nagasawa, K. Purification of carboxypeptidase A using Sepharose 4B-bound 3-phenylpropionate (1977), J. Biochem., 81, 1285-1291.
Organisms: Bos taurus
Inhibitors (-): 3-Phenylpropionic acid (84% inhibition at 1 mM, some derivatives also inhibitory)
Specific activity: 59.8 µmol/min/mg
Source tissue: pancreas
pH optimum: 8.5 (assay at)
Temperature optimum: 37 °C (assay at)
Purification: from pancreatin

Spilburg, C.A.; Bethune, J.L.; Vallee, B.L. Kinetic properties of crystalline enzymes. Carboxypeptidase A (1977), Biochemistry, 16, 1142-1150.
Organisms: Bos taurus
Inhibitors (-): 3-Phenylpropionic acid; Carbobenzoxyglycine; indole acetic acid; comparison of Ki-values of enzyme crystals and solution
KM: comparison of Km-values in crystals and in solution; comparison of Km-values of enzyme crystals and solution
kcat: comparison of turnover numbers of enzyme crystals and solution
pH optimum: 7.5 (assay at)
Crystal structure: crystallization reduces catalytic efficiency, abolishes substrate inhibition observed in solution

Peterson, L.M.; Sokolovsky, M.; Vallee, B.L. Purification and crystallization of human carboxypeptidase A (1976), Biochemistry, 15, 2501-2508.
Organisms: Homo sapiens
Substrates and products: benzoyl-Gly-Gly-L-alpha-hydroxy-beta-phenyllactate + H2O => benzoyl-Gly-Gly-L-alpha-hydroxy-beta-phenyllactate + ?; benzoyl-Gly-Gly-L-Phe + H2O => benzoyl-Gly-Gly + L-Phe; benzoyl-Gly-L-alpha-hydroxy-beta-phenyllactate + H2O -> ?; benzoyl-Gly-L-Phe + H2O => benzoyl-Gly + L-Phe; carbobenzoxy-Gly-L-Phe + H2O => carbobenzoxy-Gly + L-Phe
Metals and ions: Cd2+ (efficiency of metals in decreasing order: Zn, Co, Ni, Mn, Cd); Cd2+ (substitution for native Zn, activates apoenzyme); Co2+ (substitution for native Zn); Co2+ (efficiency of metals in decreasing order: Zn, Co, Ni, Mn, Cd); Mn2+ (substitution for native Zn); Mn2+ (efficiency of metals in decreasing order: Zn, Co, Ni, Mn, Cd); Ni2+ (substitution for native Zn); Ni2+ (efficiency of metals in decreasing order: Zn, Co, Ni, Mn, Cd); Zn2+ (metalloenzyme); Zn2+ (1 mol Zn per mol of enzyme); Zn2+ (1,01 mol Zn per mol enzyme)
Inhibitors (-): 1,10-phenanthroline (80% inhibition at 0.1 mM); Benzylsuccinic acid (Ki: 0.0016)
KM: 0.1 mM for benzoyl-Gly-Gly-L-alpha-hydroxy-beta-phenyllactate; 0.2 mM for benzoyl-Gly-L-alpha-hydroxy-beta-phenyllactate; 0.23 mM for benzoyl-Gly-L-Phe (at 0.1-0.4 mM substrate); 3 mM for carbobenzoxy-Gly-L-Phe (at 1-4 mM substrate); 10 mM for benzoyl-Gly-L-Phe (at 1-10 mM substrate); 13.3 mM for carbobenzoxy-Gly-L-Phe (at 4-40 mM substrate)
kcat: 11.7 s-1 for benzoyl-Gly-L-Phe (at 0.1-0.4 mM substrate); 13.3 s-1 for benzoyl-Gly-Gly-L-Phe; 48.3 s-1 for carbobenzoxy-Gly-L-Phe (at 1-4 mM substrate); 66.7 s-1 for benzoyl-Gly-L-Phe (at 1-10 mM substrate); 112 s-1 for carbobenzoxy-Gly-L-Phe (at 4-40 mM substrate); 505 s-1 for benzoyl-Gly-L-alpha-hydroxy-beta-phenyllactate; 767 s-1 for benzoyl-Gly-Gly-L-alpha-hydroxy-beta-phenyllactate
Source tissue: pancreas (activated pancreatic juice)
Subunits: amino acid composition described
Molecular weight: 35000 Da (gel filtration)
pH optimum: 7.5 (assay at); 7.5-8
pH range: 6-9.5 (pH 6.0: about 25% of maximum activity, pH 9.5: about 70% of maximum activity)
Temperature optimum: 20 °C (assay at)
pH stability: completely inactive at pH 5
Thermal stability: 50 °C (50 min, 90% loss of activity)
Stability: effect of ionic strength: marked decrease of activity above 150 mM NaCl

Gates, B.J.; Travis, J. Purification and characterization of carboxypeptidases A and B from the white shrimp (Penaeus setiferus) (1973), Biochemistry, 12, 1867-1874.
Organisms: Penaeus setiferus
Substrates and products: Hippuryl-L-Arg + H2O => Hippuric acid + L-Arg; hippuryl-L-Phe + H2O => hippuric acid + L-Phe
Metals and ions: Zn2+ (metalloenzyme)
Inhibitors (-): 1,10-phenanthroline; 3-Phenylpropionic acid; Chelating agents
KM: 0.2 mM for hippuryl-L-Arg; 0.33 mM for hippuryl-L-Phe
Subunits: amino acid composition described
Molecular weight: 30000 Da (boundary depletion sedimentation equilibrium)
pH optimum: 6-8 (esterase activity, broad optimum); 7.5 (assay at)
Temperature optimum: 25 °C (assay at)
pH stability: 6 (stable at or above, unstable below)
Stability: no effect of freezing and thawing

Reeck, G.R.; Walsh, K.A.; Neurath, H. Isolation and characterization of carboxypeptidases A and B from activated pancreatic juice (1971), Biochemistry, 10, 4690-4698.
Organisms: Bos taurus
Source tissue: pancreas (activated pancreatic juice)
Subunits: amino acid composition described
Molecular weight: 34000 Da (gel filtration)
pH optimum: 7.5 (assay at)
Storage: 4°C, Tris-HCl, pH 8.0, 0.1 M NaCl

Petra, P.H.; Neurath, H. Heterogeneity of bovine carboxypeptidase A. II. Chromatographic purification of carboxypeptidase A (Cox) (1969), Biochemistry, 8, 5029-5036.
Organisms: Bos taurus
Protein: several isoenzymes that differ in amino acid composition
Source tissue: pancreas
Subunits: amino acid composition described
pH optimum: 7.5 (assay at)
Temperature optimum: 25 °C (assay at)

Petra, P.H.; Neurath, H. The heterogeneity of bovine carboxypeptidase A. I. The chromatographic purification of carboxypeptidase A (Anson) (1969), Biochemistry, 8, 2466-2475.
Organisms: Bos taurus
Protein: heterogeneity: 5 molecular species that differ in amino acid composition and heat stability, but not in catalytic properties
Subunits: amino acid composition described
pH optimum: 7.5 (assay at)
Thermal stability: 50 °C (different stability in the 5 molecular species)

Lacko, A.G.; Neurath, H. Studies on procarboxypeptidase A of the spiny pacific dogfish (Squalus acanthias) (1976), Biochemistry, 9, 4680-4690.
Organisms: Squalus acanthias
Substrates and products: carbobenzoxy-Gly-L-Phe + H2O => carbobenzoxy-Gly + L-Phe; hippuryl-DL-beta-phenylacetic acid + H2O -> hippuric acid + DL-phenylacetic acid; hippuryl-DL-beta-phenyllactic acid + H2O => hippuric acid + 3-phenyllactic acid; hippuryl-DL-phenyllactic acid + H2O => hippuric acid + DL-phenyllactic acid; N-acetyl-Gly-L-phenyllactic acid + H2O => N-acetyl-Gly + L-phenyllactic acid
Metals and ions: Ca2+ (enhances activation)
Activators (+): chymotrypsin (activates); activation by chymotrypsin and trypsin; Trypsin (activates)
Inhibitors (-): 1,10-phenanthroline; 3-Phenylpropionic acid (Ki: 6.1 mM)
Ki: 6.1 mM for 3-Phenylpropionic acid
KM: 0.02 mM for hippuryl-DL-beta-phenylacetic acid; 0.21 mM for carbobenzoxy-Gly-L-Phe; 0.44 mM for N-acetyl-Gly-L-phenyllactic acid
kcat: 14.7 s-1 for carbobenzoxy-Gly-L-Phe; 86 s-1 for N-acetyl-Gly-L-phenyllactic acid; 635 s-1 for hippuryl-DL-phenyllactic acid
Specific activity: 8.9 µmol/min/mg
Source tissue: pancreas
Subunits: monomer (SDS-PAGE); tendency towards aggregation; amino acid composition described
Molecular weight: 35000 Da (sedimentation equilibrium)
pH optimum: 7.5 (assay at)
Temperature optimum: 25 °C (assay at)

Folk, J.E.; Schirmer, E.W. The porcine pancreatic carboxypeptidase A system (1963), J. Biol. Chem., 238, 3884-3894.
Organisms: Sus scrofa
Protein: 3 electrophoretically distinct forms
Substrates and products: carbobenzoxy-Gly-L-Leu + H2O => carbobenzoxy-Gly + L-Leu; carbobenzoxy-Gly-L-Phe + H2O => carbobenzoxy-Gly + L-Phe; carbobenzoxy-Gly-L-Trp + H2O => carbobenzoxy-Gly + L-Trp; hippuryl-DL-phenyllactate + H2O => hippuric acid + DL-phenyllactate; hippuryl-L-phenyllactate + H2O -> hippuric acid + L-phenyllactate
Metals and ions: Zn2+ (metalloenzyme); Zn2+ (1 mol Zn per mol of enzyme); Zn2+ (0.91-1.07 mol Zn per mol enzyme)
Inhibitors (-): 1,10-phenanthroline
KM: 0.11 mM for hippuryl-L-phenyllactate (mixture of isoenzyme 2 and 3); 14.3 mM for carbobenzoxy-Gly-L-Trp (mixture of isoenzyme 2 and 3); 16.1 mM for carbobenzoxy-Gly-L-Phe (mixture of isoenzyme 2 and 3); 33 mM for carbobenzoxy-Gly-L-Leu (mixture of isoenzyme 2 and 3)
kcat: 29 s-1 for carbobenzoxy-Gly-L-Leu (mixture of isoenzyme 2 and 3); 29.8 s-1 for carbobenzoxy-Gly-L-Trp (mixture of isoenzyme 2 and 3); 139 s-1 for carbobenzoxy-Gly-L-Phe (mixture of isoenzyme 2 and 3); 1000 s-1 for hippuryl-L-phenyllactate (mixture of isoenzyme 2 and 3)
Source tissue: pancreas
Molecular weight: 34800 Da (sedimentation equilibrium)
pH optimum: 7.5 (assay at)
Temperature optimum: 25 °C (assay at)
pH stability: 4-11.6 (35% activity remaining at pH 4 after 30 min, 87% at pH 11.6)
Thermal stability: 60 °C (48% inactivation after 5 min)
Stability: little effect of urea on enzyme activity
Storage: 4°C, ammonium sulfate, pH 6.0, precipitated procarboxypeptidase; 5°C, Tris-HCl, pH 7.5, crystals under toluene atmosphere, indefinite

Clauser, E.; Gardell, S.J.; Craik, C.S.; MacDonald, R.J.; Rutter, W.J. Structural characterization of the rat carboxypeptidase A1 and B genes. Comparative analysis of the rat carboxypeptidase gene family (1988), J. Biol. Chem., 263, 17837-17845.
Organisms: Rattus norvegicus
Cloning: comparison of exon sequence composition of different carboxypeptidases
Organism: carboxypeptidase A1

Koide, A.; Yoshizawa, M.; Kurachi, K. Crystallization and properties of carboxypeptidase A gamma from porcine pancreas (1981), Eur. J. Biochem., 117, 383-388.
Organisms: Sus scrofa
Metals and ions: Zn2+ (metalloenzyme); Zn2+ (1 mol Zn per mol of enzyme); Zn2+ (1.01 mol Zn per mol enzyme)
Inhibitors (-): 1,10-phenanthroline; Chelating agents; EDTA
Specific activity: 108 µmol/min/mg
Source tissue: pancreas
Subunits: amino terminal amino acid sequence analysis
Molecular weight: 28900 Da (gel filtration); 38900 Da (gel filtration)
pH optimum: 7.5 (buffer-dependent)
Temperature optimum: 30 °C (assay at)
pH stability: 5-9 (at 25°C)
Thermal stability: 40 °C (below)
Stability: freezing destabilizes, unstable in 0.72 M (NH4)2SO4, stable in 2.1 M (NH4)2SO4; unstable upon lyophilization
Storage: 0°C, sodium phosphate, pH 5.8, 17% saturation ammonium phosphate, toluene, crystals

Shoham, G.; Rees, D.C.; Lipscomb, W.M. Effects of pH on the structure and function of carboxypeptidase A: crystallographic studies (1984), Proc. Natl. Acad. Sci. USA, 81, 7767-7771.
Organisms: Bos taurus
Metals and ions: Zn2+ (role of Tyr249 in Zn binding discussed)
pH stability: no major structural changes over pH range 7.5-9.5
Crystal structure: study of pH-structure relationships

Auld, D.S.; Vallee, B.L. Kinetics of carboxypeptidase A. II. Inhibitors of the hydrolysis of oligopeptides (1970), Biochemistry, 9, 602-609.
Organisms: Bos taurus
Substrates and products: benzoyl-Gly-Gly-L-Phe + H2O => benzoyl-Gly-Gly + L-Phe; carbobenzoxy-Gly-L-Phe + H2O => carbobenzoxy-Gly + L-Phe
Metals and ions: Cd2+ (efficiency of metals in decreasing order: Zn, Co, Ni, Mn, Cd); Co2+ (efficiency of metals in decreasing order: Zn, Co, Ni, Mn, Cd); Mn2+ (efficiency of metals in decreasing order: Zn, Co, Ni, Mn, Cd); Ni2+ (efficiency of metals in decreasing order: Zn, Co, Ni, Mn, Cd); Zn2+
Inhibitors (-): 3-Phenylpropionic acid (noncompetitive, Ki: 0.12 mM); Carbobenzoxyglycine (activator of dipeptide hydrolysis, inhibitor of tripeptide hydrolysis, Ki: 27 mM); Gly-L-Tyr (Ki: 0.1 mM); indole acetic acid (noncompetitive, Ki: 0.17 mM); enzyme acetylation reduces activity by 97%; phenylacetic acid (noncompetitive, Ki: 0.73 mM)
Ki: 0.1 mM for Gly-L-Tyr
KM: comparison of affinities of various substituted metalloenzymes
Source tissue: pancreas

Lipscomb, W.N. Relationship of the three-dimensional structure of carboxypeptidase A to catalysis (1974), Tetrahedron, 30, 1725-1732.
Organisms: Bos taurus
Reaction and mechanism: release of a C-terminal amino acid, but little or no action with -Asp, -Glu, -Arg, -Lys or -Pro mechanism
Metals and ions: Zn2+ Zn binding mechanism
Crystal structure: relationships between enzyme structure and catalytic properties
pH Range: effects of pH on structure and catalytic properties

Homandberg, G.A.; Peanasky, R.J. Characterization of proteins from Ascaris lumbricoides which bind specifically to carboxypeptidase (1976), J. Biol. Chem., 251, 2226-2233.
Organisms: Bos taurus, Sus scrofa
Inhibitors (-): Proteins from Ascaris lumbricoides (molecular weight 7600, Ki in nM range, extensive structural analysis of inhibitors) [Sus scrofa]

Birk, Y. Proteinase inhibitors from potatoes (1976), Methods Enzymol., 45, 728-739.
Organisms: Bos taurus
Inhibitors (-): potato carboxypeptidase inhibitor (molecular weight 38000, detailed study of inhibitor effects, stability, physical properties, purification protocol)

Lipscomb, W.N. Carboxypeptidase A mechanisms (1980), Proc. Natl. Acad. Sci. USA, 77, 3875-3878.
Organisms: Bos taurus
Reaction and mechanism: release of a C-terminal amino acid, but little or no action with -Asp, -Glu, -Arg, -Lys or -Pro (mechanism); release of a C-terminal amino acid, but little or no action with -Asp, -Glu, -Arg, -Lys or -Pro (relationships between structure and mechanism, different catalytic sites for esters and peptides, role of mechanic strain discussed)

Rees, D.C.; Lewis, M.; Honzatko, R.B.; Lipscomb, W.M.; Hardman, K.D. Zinc environment and cis peptide bonds in carboxypeptidase A at 1.75-A resolution (1981), Proc. Natl. Acad. Sci. USA, 78, 3408-3412.
Organisms: Bos taurus
Reaction and mechanism: release of a C-terminal amino acid, but little or no action with -Asp, -Glu, -Arg, -Lys or -Pro (mechanism); release of a C-terminal amino acid, but little or no action with -Asp, -Glu, -Arg, -Lys or -Pro (relationships between structure and mechanism, zinc environment and substrate complexes)
Substrates and products: Gly-L-Tyr + H2O => Gly + L-Tyr (low activity)
Metals and ions: Zn2+ (metalloenzyme); Zn2+ (crystallographic study of Zn environment)

Ault, D.S.; Galdes, A.; Geoghegan, K.F.; Holmquist, B.; Martinelli, R.A.; Vallee, B.L. Cryospectrokinetic characterization of intermediates in biochemical reactions: carboxypeptidase A (1984), Proc. Natl. Acad. Sci. USA, 81, 5041-5045.
Organisms: Bos taurus
Reaction and mechanism: release of a C-terminal amino acid, but little or no action with -Asp, -Glu, -Arg, -Lys or -Pro (mechanism); release of a C-terminal amino acid, but little or no action with -Asp, -Glu, -Arg, -Lys or -Pro (cryospectrokinetic characterization of intermediates, time-course of reaction)
Substrates and products: 5-dimethyl-aminonaphthalene-1-sulfonyl-Ala-Ala-L-beta-phenyllactate + H2O => 5-dimethyl-aminonaphthalene-1-sulfonyl-Ala-Ala + L-beta-phenyllactate; 5-dimethyl-aminonaphthalene-1-sulfonyl-Ala-Ala-Phe + H2O => 5-dimethyl-aminonaphthalene-1-sulfonyl-Ala-Ala + L-Phe; intermediates of biochemical reaction
KM: 0.0016 mM for 5-dimethyl-aminonaphthalene-1-sulfonyl-Ala-Ala-L-beta-phenyllactate; 0.0135 mM for 5-dimethyl-aminonaphthalene-1-sulfonyl-Ala-Ala-Phe
kcat: 0.062 s-1 for 5-dimethyl-aminonaphthalene-1-sulfonyl-Ala-Ala-L-beta-phenyllactate; 1.18 s-1 for 5-dimethyl-aminonaphthalene-1-sulfonyl-Ala-Ala-Phe

Nowak, E.; Dabrowska, R. Properties of carboxypeptidase A-treated chicken gizzard tropomyosin (1985), Biochim. Biophys. Acta, 829, 335-341.
Organisms: Bos taurus
Substrates and products: chicken gizzard tropomyosin, effects on interaction between tropomyosin and actomyosin ATPase

Kilmartin, J.V. Removal of specific C-terminal residues from human hemoglobin using carboxypeptidases A and B (1981), Methods Enzymol., 76, 167-171.
Organisms: Bos taurus
Substrates and products: human haemoglobin, removal of specific C-terminal residues
Application: synthesis (enzymatic modification of human haemoglobin, useful for functional studies)